Compound: cis-1,3,4,6,7,11b-Hexahydro-9-methoxy-2H-benzo[a]quinolizine-3-carboxylic acid
KEGG compound C15462

## Properties
  Formula: C15H19NO3
  Exact mass: 261.1365
  Mol weight: 261.3163

## Cross-references
  PubChem: 17396459
  ChEBI: 79959
  NIKKAJI: J2.794.500G
